Pathway figure: A Synthetic Podophyllotoxin Derivative Exerts Anti-Cancer Effects by Inducing Mitotic Arrest and Pro-Apoptotic ER Stress in Lung Cancer Preclinical Models
Paper: A Synthetic Podophyllotoxin Derivative Exerts Anti-Cancer Effects by Inducing Mitotic Arrest and Pro-Apoptotic ER Stress in Lung Cancer Preclinical Models. Jia-Yang Chen, et al. PLoS One. 2013;8(4):e62082. PMC3639983, F7
Possible Homo sapiens genes, matched automatically to the figure's text: BIRC5, EIF2AK3, BAK1, BCL2, DDIT3, BAX

Caption: Rapid cell cycle progression is one of the features of the proliferated cancer cell. Inhibition of microtubule polymerization by Ching001 arrests M-phase cell cycle progression and leads to DNA damage. In addition, Ching001 treatment triggered activation of ER stress signaling pathway through the activation of PERK and caspase-4 signaling cascade. Prolonged M-phase arrest and activated ER stress signaling subsequently induce apoptosis in the cancer cell treated with Ching001.
